Reaction: NAD+ + 2,5-Dichloro-2,5-cyclohexadiene-1,4-diol <-> NADH + H+ + 2,5-Dichlorohydroquinone (SABIO-RK)